MAP3K1 signaling networks and context-dependent cellular outcomes
MAP3K1: A Multifunctional Kinase at the Crossroads of Cancer Progression and Tumor Suppression. Lelisse T. Umeta, et al. Cells. 2026 Apr;15(7). PMC13072407, F5

MAP3K1 signaling networks and context-dependent cellular outcomes. MAP3K1 integrates diverse upstream signals (TNF, ROS, cytokines, growth factors, GPCRs, death receptors, danger signals) to activate four major downstream pathways: NF-κB, ERK, JNK, and p38. MAP3K1 regulates transcription factors (p53, AP1, NF-κB, c-myc, c-jun), which control cell survival, proliferation, and migration. Caspase cleavage of MAP3K1 generates a C-terminal fragment that preferentially activates the JNK/p38 pathways, promoting apoptosis by regulating BCL-2 family proteins, mitochondrial dysfunction, cytochrome c release, and caspase activation. MAP3K1 marks c-jun and ERK for degradation under cellular stress signaling pathways. Phosphorylation is shown as a circled “P” and ubiquitination is shown as a circled “Ub”. Created with BioRender.com

Candidate Homo sapiens genes, from OCR of the figure and alias matching: MAP3K1, MAP7, MAP2K4, BAALC, DUSP4, BAD, BID, BAX
